Organism: Homo sapiens
Cofactors: Magnesium
EC: 6.2.1.2

Function
Has medium-chain fatty acid:CoA ligase activity with broad substrate specificity (in vitro). Acts on acids from C(4) to C(11) and on the corresponding 3-hydroxy- and 2,3- or 3,4-unsaturated acids (in vitro) (By similarity).

Reactions catalysed
Valproic acid + Adenosine triphosphate + Coenzyme A => Valproic acid CoA + Adenosine monophosphate + Pyrophosphate

Enzyme or complex: Acyl-coenzyme A synthetase ACSM4, mitochondrial (ACSM4, UniProt P0C7M7)